mt-Nd4l (MGI:MGI:102497)
Organism: Mus musculus
Type: Gene Ontology causal activity model

Other statements:
- mt-Nd4l (located in mitochondrion) [high throughput direct assay: PMID 18614015]